Caption: Engineered functional reversal of the β-oxidation cycle. Core enzymes consist of thiolases (AtoB, FadA), hydroxyacyl-CoA dehydrogenase (FadB), enoyl-CoA hydratase (FadB), and enoyl-CoA reductase (FabI, FadE). The enoyl-CoA reductase step is highlighted in gray. Thioesterases are shown as an example of termination enzymes that can act on CoA thioester intermediates of the core pathway to generate carboxylic acids as the products. Free energies were calculated as previously described () and assuming different redox partners for the enoyl-CoA reductase reaction. ΔrG values were calculated assuming standard conditions (298.15 K, pH 7) with minimum and maximum values (in parentheses) calculated using minimum and maximum metabolite concentrations set to 0.00001 M and 0.02 M, respectively.
Paper: Escherichia coli Enoyl-Acyl Carrier Protein Reductase (FabI) Supports Efficient Operation of a Functional Reversal of the β-Oxidation Cycle. Jacob E. Vick, et al. Appl Environ Microbiol. 2015 Feb;81(4):1406-1416. PMC4309689, F1
Pathway figure: Engineered functional reversal of the Beta-oxidation cycle
